Pathway figure: Defense response of Caenorhabditis elegans to Cutibacterium acnes SK137 via the TIR-1-p38 MAPK signaling pathway
Paper: The defense response of Caenorhabditis elegans to Cutibacterium acnes SK137 via the TIR-1-p38 MAPK signaling pathway. Ayano Tsuru, et al. Biosci Biotechnol Biochem. 2022 Mar;86(3):374-379. PMC8866249, F3
Automatic matches of the figure's words to Caenorhabditis elegans gene names (unchecked): tir-1, nsy-1, sek-1, pmk-1, nlp-34, clec-180, ilys-2, lys-10, clec-172

Caption: Working model for the host defense against Cutibacterium acnes SK137 via TIR-1-p38 MAPK pathway in Caenorhabditis elegans. This study suggested that host defense against C. acnes SK137 requires the TIR-1/SARM1 and p38 MAPK cascade. Genes encoding antimicrobial molecules including nlp-34, clec-172, clec-180, ilys-2, and lys-10 are upregulated by infection with SK137 in a TIR-1-dependent manner. The TIR-1-associated receptor(s) that could perceive C. acnes and the transcription factor(s) that are regulated by PMK-1 to induce antimicrobial factors remain unidentified. Inductive pathways are shown as arrows.
